MNXR203311: reaction in the MetaNetX namespace

Reaction: N(3)-1,2-dicarboxyethyl-diaminobutanoate = (2S,3R)-diaminobutanoate + fumarate
Mass and charge balanced.
Compounds:
- N(3)-1,2-dicarboxyethyl-diaminobutanoate (MNXM1410648; chebi:229740), C8H12N2O6, charge -2, SMILES C[C@@H]([NH2+]C(CC(=O)[O-])C(=O)[O-])[C@H](N)C(=O)[O-]
- (2S,3R)-diaminobutanoate (MNXM1410649; chebi:229741), C4H10N2O2, charge 0, SMILES C[C@@H]([NH3+])[C@H](N)C(=O)[O-]
- fumarate (MNXM737340; chebi:29806), C4H2O4, charge -2, SMILES O=C([O-])/C=C/C(=O)[O-]

The same reaction in each source database:
- Rhea 81175: N(3)-1,2-dicarboxyethyl-diaminobutanoate = (2S,3R)-diaminobutanoate + fumarate
